FABP4 in obesity-associated carcinogenesis: Novel insights into mechanisms and therapeutic implications
FABP4 in obesity-associated carcinogenesis: Novel insights into mechanisms and therapeutic implications. Shujie Liu, et al. Front Mol Biosci. 2022;9:973955. PMC9438896, F3

Mechanism between FABP4 and several cancers in obesity. There are some findings about the mechanism. Circulating FABP4 functions as a tumor promoting factor obesity-associated breast cancer through the IL-6/STAT3/ALDH1 pathway. FABP4 could additionally activate the PI3K/AKT pathway participating in the tumor growth and survival, such as prostate cancer. The rise of FABP4 leads to a series of metabolic changes in cells, resulting in a significant reduction of miR-409-3p expression, which promotes the occurrence and development of ovarian cancer. Moreover, FABP4 could stimulate the proliferation and migration of HCC cells, promoting liver cancer progression.

Text mining of the figure suggests these Mus musculus genes: Fabp4, fa, Stat3
